SPATA41 (Homo sapiens): relations recorded in Comparative Toxicogenomics Database

SPATA41 is affected by S-(1,2-dichlorovinyl)-L-cysteine [PMID 35811015]; benzo[a]pyrene [PMID 32234424]; bisphenol A [PMID 27685785, 31601247]; cyclosporin A [PMID 27989131]; fulvestrant [PMID 31601247]; valproic acid [PMID 29154799].